A human gene variant entry

[Variations]
  mutations; OmimVar: 611542

[Networks]
  Glycosaminoglycan degradation (nt06012)

[Diseases]
  Mucopolysaccharidosis type VI (H00131)

[Drugs that target it]
  Galsulfase: D06565<JP/US>

This variant is ARSB deficiency.
KEGG variant 411v1, Homo sapiens
Type: Loss of function
Gene: ARSB  arylsulfatase B

[References]
  Tomanin R et al. Mucopolysaccharidosis type VI (MPS VI) and molecular analysis: Review and classification of published variants in the ARSB gene. Hum Mutat 39:1788-1802 (2018) PMID:30118150
